MNXR163820: 4alpha-methylzymosterol,ferrocytochrome-b5:oxygen oxidoreductase (hydroxylating)

Reaction: 4alpha-methylzymosterol + 6 Ferrocytochrome b5 + 3 O2 = 6 Ferricytochrome b5 + 4alpha-carboxyzymosterol + 4 H2O
Not balanced or not checked.
Compounds:
- 4alpha-methylzymosterol (MNXM1104216; chebi:1949), C28H46O, charge 0, SMILES CC(C)=CCC[C@@H](C)[C@H]1CC[C@H]2C3=C(CC[C@]12C)[C@@]1(C)CC[C@H](O)[C@@H](C)[C@@H]1CC3
- Ferrocytochrome b5 (MNXM726616; keggC:C00999)
- O2 (MNXM735438; chebi:15379), O2, charge 0, SMILES O=O
- Ferricytochrome b5 (MNXM726598; keggC:C00996)
- 4alpha-carboxyzymosterol (MNXM739474; chebi:143575), C28H43O3, charge -1, SMILES CC(C)=CCC[C@@H](C)[C@H]1CC[C@H]2C3=C(CC[C@]12C)[C@@]1(C)CC[C@H](O)[C@@H](C(=O)[O-])[C@@H]1CC3
- H2O (WATER; mnx:WATER), H2O, charge 0, SMILES [H]O[H]
EC numbers: 1.14.18.9 (4alpha-methylsterol monooxygenase)

The same reaction in each source database:
- KEGG R12403 (4alpha-methylzymosterol,ferrocytochrome-b5:oxygen oxidoreductase (hydroxylating)): 4alpha-Methylzymosterol + 6 Ferrocytochrome b5 + 3 Oxygen + 6 H+ <=> 4alpha-Carboxy-5alpha-cholesta-8,24-dien-3beta-ol + 6 Ferricytochrome b5 + 4 H2O
